Dol-P-Glc:Glc(2)Man(9)GlcNAc(2)-PP-Dol alpha-1,2-glucosyltransferase (gene ALG10, UniProt Q5BKT4, HMDBP03317, locus 12p11.1); also called Alpha-2-glucosyltransferase ALG10-A, Asparagine-linked glycosylation protein 10 homolog A, Alpha-1,2-glucosyltransferase ALG10-A

Organism: Homo sapiens
Type: enzyme
EC: 2.4.1.256
Location: Endoplasmic reticulum membrane; Multi-pass membrane protein
General function: Involved in transferase activity, transferring hexosyl groups
Specific function: Adds the third glucose residue to the lipid-linked oligosaccharide precursor for N-linked glycosylation. Transfers glucose from dolichyl phosphate glucose (Dol-P-Glc) onto the lipid-linked oligosaccharide Glc(2)Man(9)GlcNAc(2)-PP-Dol.
Domains: DIE2_ALG10 (PF04922)

Reactions:
Dolichyl b-D-glucosyl phosphate = Dolichol-20 (experimental data)
Dolichyl D-glucosyl phosphate+ = Dolichyl phosphate+ (experimental data; R06264)

Pathways:
N-Glycan biosynthesis (map00510); protein glycosylation

Associated metabolites:
Dolichyl b-D-glucosyl phosphate; Dolichol-20

Gene Ontology:
Biological process: dolichol-linked oligosaccharide biosynthetic process; post-translational protein modification; protein N-linked glycosylation via asparagine
Cellular component: endoplasmic reticulum membrane; integral to membrane
Component: membrane part; intrinsic to membrane; integral to membrane; cell part
Function: transferase activity, transferring glycosyl groups; transferase activity, transferring hexosyl groups; transferase activity; catalytic activity
Molecular function: transferase activity, transferring hexosyl groups

References:
PMID 14702039, PMID 15489334, PMID 18187866, PMID 12200473